Organism: Streptococcus gordonii str. Challis substr. CH1
Source: RegPrecise 3
Regulator type: Transcription factor
Regulation mode: repressor
Size: 8 genes in 1 operons
Method: comparative genomics reconstruction; positions are relative to the first gene's start codon

Regulated operons:
Operon nanE-SGO_0119-nanU-nanV-nanW-yjhC-nanA-nanK
  Site: TCTGAAACTACTTTCAGA at -147 (score 6.3)
  nanE (SGO_0118): N-acetylmannosamine-6-phosphate 2-epimerase (EC 5.1.3.9)
  SGO_0119: Predicted beta-D-galactosidase
  nanU (SGO_0120): Predicted N-acetylneuraminate ABC transporter, substrat-binding protein
  nanV (SGO_0121): Predicted N-acetylneuraminate ABC transporter, permease protein 1
  nanW (SGO_0122): Predicted N-acetylneuraminate ABC transporter, permease protein 2
  yjhC (SGO_0123): Predicted oxidoreductase (EC 1.1.1.-)
  nanA (SGO_0124): N-acetylneuraminate lyase (EC 4.1.3.3)
  nanK (SGO_0125): N-acetylmannosamine kinase (EC 2.7.1.60)

Regulon: NanR regulon
Biological process: Sialic acid utilization
Effector: N-acetylneuraminic acid
Regulator family: RpiR
Regulator locus tag: SGO_0127
Regulog: NanR - Streptococcaceae
